Caption: . Proposed mechanism of rapamycin-induced inhibition of HIV-induced protein synthesis.
Paper: HIV-1 Promotes Renal Tubular Epithelial Cell Protein Synthesis: Role of mTOR Pathway. Shabina Rehman, et al. PLoS One. 2012;7(1):e30071. PMC3253808, F10
Pathway figure: HIV-1 Promotes Renal Tubular Epithelial Cell Protein Synthesis: Role of mTOR Pathway
